Pathway: coenzyme A biosynthesis
Organism: Rhodococcus jostii (strain RHA1)

Class: Cofactor biosynthesis

Sub-pathway: CoA from (R)-pantothenate
Step 1 of 5: Pantothenate kinase, gene coaA (RHA1_ro05857), UniProt Q0S4A2, EC 2.7.1.33
  (R)-pantothenate + ATP = (R)-4'-phosphopantothenate + ADP + H(+) [RHEA:16373]
  Location: Cytoplasm
  Evidence for the pathway: by sequence model
Step 1 of 5: Type III pantothenate kinase, gene coaX (RHA1_ro04417), UniProt Q0S8D3, EC 2.7.1.33
  (R)-pantothenate + ATP = (R)-4'-phosphopantothenate + ADP + H(+) [RHEA:16373]
  Cofactors: NH4(+), K(+)
  Location: Cytoplasm
  Function: Catalyzes the phosphorylation of pantothenate (Pan), the first step in CoA biosynthesis.
  Evidence for the pathway: by sequence model
Step 4 of 5: Phosphopantetheine adenylyltransferase, gene coaD (RHA1_ro06519), UniProt Q0S2E4, EC 2.7.7.3
  (R)-4'-phosphopantetheine + ATP + H(+) = 3'-dephospho-CoA + diphosphate [RHEA:19801]
  Cofactors: Mg(2+)
  Location: Cytoplasm
  Evidence for the pathway: by sequence model
